Pyroptosis and inflammasomes in diabetic wound healing
Pyroptosis and inflammasomes in diabetic wound healing. Xingrui Mu, et al. Front Endocrinol (Lausanne). 2022;13:950798. PMC9389066, F1

NLRP3 inflammasome signaling pathway. It is known that the activation of NLRP3 is divided into two key steps: priming and activation. Signal 1 (priming; left): When pathogens and their products, injury, stress, and other signals stimulate cells, TLR, TNFR, and other receptors can be activated. NF-κB is activated through different pathways, which in turn promotes NLRP3, pro-IL-1β, and pro-IL-18. Provide a material basis for the activation and function of NLRP3 inflammasome. Signal 2 (activation; right): Multiple upstream signaling events are activated by PAMPs and DAMPs. These include K+ efflux, reactive oxygen species (ROS) production, etc. Inflammasome formation activates caspase-1, which cleaves pro-IL-1β and pro-IL-18. Gasdermin is also cleaved and inserted into membranes, forming pores and inducing pyroptosis.

Text mining of the figure suggests these Homo sapiens genes: TNF, NLRP3, AIM2, NLRP4, NLRP1
Text mining of the figure suggests these Mus musculus genes: Tnf, Nlrp3, Aim2
